Disease: Congenital scoliosis associated with rib anomalies
KEGG disease H01851
Category: Congenital malformation

Congenital scoliosis is a lateral curvature of the spine that is due to the presence of vertebral anomalies causing an imbalance in the longitudinal growth of the spine. Most congenital scoliosis is often recognized at birth, but more subtle spinal defects can remain undetected. A close interaction of genes and environment regulates the development of normal spine. Developmental studies in animal models have identified many genes regulating somite formation and segmentation. Patients with congenital scoliosis frequently have other associated anomalies. Sometimes rib fusion or absence can be observed along with the spinal anomalies since ribs are formed in close association with the vertebrae. When the number of ribs on the right or left side do not match, congenital vertebral anomalies should be suspected. An extensive thoracic congenital scoliosis associated with fused ribs may affect thoracic function and the growth of the lungs in young children and lead to a thoracic insufficiency syndrome. The vertebral expandable prosthetic titanium rib (VEPTR) holds the expanded hemithorax. This improves the thoracic height, lung volume and lung function.

## Classification
* Human diseases in ICD-11 classification > 20 Developmental anomalies > Structural developmental anomalies primarily affecting one body system > Structural developmental anomalies of the skeleton > LB73  Structural developmental anomalies of spine or bony thorax

## Cross-references
* ICD-11: LB73.2
* MeSH: D012600
* OMIM: 181800

## References
* Tsirikos AI and McMaster MJ. Congenital anomalies of the ribs and chest wall associated with congenital deformities of the spine. J Bone Joint Surg Am 87:2523-36 (2005) doi:10.2106/JBJS.D.02654
* Debnath UK et al. Congenital scoliosis - Quo vadis? Indian J Orthop 44:137-47 (2010) doi:10.4103/0019-5413.61997
